Ortholog: neuroblastoma-amplified sequence
KEGG ortholog K20473
Symbol: NBAS

Diseases:
- Infantile liver failure (H01367)
- Syndromic disorder with short stature (H02481)
- Acrofrontofacionasal dysostosis (H03099)

Functional classification:
- KEGG Orthology (KO) > Brite Hierarchies > Protein families: genetic information processing > Membrane trafficking
- Membrane trafficking > Endoplasmic reticulum (ER) - Golgi transport > Retrieval pathways > NRZ (DSL1) complex

Genes in model organisms:
- Homo sapiens (human): NBAS
- Mus musculus (house mouse): Nbas
- Caenorhabditis elegans (nematode): smgl-1
- Arabidopsis thaliana (thale cress): AT5G24350
- Rattus norvegicus (rat): Nbas
- Danio rerio (zebrafish): nbas
- Oryza sativa japonica (Japanese rice): 9269678

References:
- Aoki T et al. Identification of the neuroblastoma-amplified gene product as a component of the syntaxin 18 complex implicated in Golgi-to-endoplasmic reticulum retrograde transport. Mol Biol Cell 20:2639-49 (2009) doi:10.1091/mbc.E08-11-1104
